Curated chemical-gene interactions, Comparative Toxicogenomics Database
Organism: organism not stated

Interactions in context:
- the compound binds to and results in decreased activity of ADORA1 protein (PMID 12922924)

Compound: FK 838 (MeSH C102861)
